Ethanol
Bos taurus, Comparative Toxicogenomics Database, MeSH D000431

Ethanol results in decreased uptake of protein:
- ALB (PMID 20133374)

Ethanol affects the localization of protein:
- CDH5 (PMID 22331491)

Ethanol affects the activity of protein:
- CTRB1 (PMID 11162681)

Interactions in context:
- Bicuculline inhibits the reaction [Ethanol analog results in increased activity of [GABRA1 protein co-treated with GABRB1 protein]] (PMID 16569037)
- Ethanol analog promotes the reaction [gamma-Aminobutyric Acid results in increased activity of [GABRA1 protein binds to GABRB1 protein]] (PMID 12926865)
- Ethanol analog results in increased activity of [GABRA1 protein co-treated with GABRB1 protein] (PMID 16569037)

Effects on cell and tissue processes:
- [CAT protein binds to Polyethylene Glycols] inhibits the reaction [Ethanol results in decreased anterior neuropore closure], in Embryo, Mammalian, Neural Tube (PMID 26074427)
- [CAT protein binds to Polyethylene Glycols] inhibits the reaction [Ethanol results in decreased embryonic body morphogenesis], in Embryo, Mammalian, Torso (PMID 26074427)
- [CAT protein co-treated with Polyethylene Glycols] inhibits the reaction [Ethanol results in decreased head morphogenesis], in Embryo, Mammalian, Head (PMID 26074427)
- [CAT protein binds to Polyethylene Glycols] inhibits the reaction [Ethanol results in decreased somite development], in Embryo, Mammalian, Somites (PMID 26074427)
